Regulon: KipR regulon
Species: Bacillus cereus ATCC 14579
Database: RegPrecise 3
Biological process: Sporulation
Regulator family: IclR
Regulator locus tag: BC3069
Regulog: KipR - Bacillales
Regulator type: Transcription factor
Regulation mode: repressor
Size: 7 genes in 1 operons
Method: comparative genomics reconstruction; positions are relative to the first gene's start codon

Regulated operons:
- kipR-kipI-kipA-ycsF-BC3065-BC3064-pcp. Sites: GTTTCGAAAAACGGAAT at -52 (score 5.2); GTTCCGTAATTCGGAAC at -31 (score 6.1). Genes: kipR (BC3069): Transcriptional regulator of initiation of developmental transcription at the onset of sporulation, IclR family; kipI (BC3068): Kinase A inhibitor; kipA (BC3067): Putative hydrolase subunit antagonist of KipI; ycsF (BC3066): Lactam utilization protein; BC3065: Predicted permease; BC3064: Predicted permease; pcp (BC3063): Pyrrolidone-carboxylate peptidase (EC 3.4.19.3).
